A KEGG ortholog group

## Diseases
X-linked intellectual developmental disorder (H00480)
Early infantile epileptic encephalopathy (H00606)

## Functional classification
KEGG Orthology (KO) > Brite Hierarchies > Protein families: signaling and cellular processes > Cytokines and neuropeptides
KEGG Orthology (KO) > Brite Hierarchies > Protein families: signaling and cellular processes > Glycosaminoglycan binding proteins
Cytokines and neuropeptides > Cytokines > Growth factors (RTK binding)
Glycosaminoglycan binding proteins > Heparan sulfate / Heparin > Growth factors/receptors

Name of this ortholog: fibroblast growth factor 11/12/13
KEGG ortholog K22413
Symbol: FGF11_12_13, FHF3_1_2

## Genes in model organisms
Homo sapiens (human): FGF11, FGF12, FGF13
Mus musculus (house mouse): Fgf11, Fgf12, Fgf13
Rattus norvegicus (rat): Fgf12, Fgf11, Fgf13
Danio rerio (zebrafish): fgf11b, fgf13b, fgf13a, fgf11a, fgf12b, fgf12a

## References
Smallwood PM et al. Fibroblast growth factor (FGF) homologous factors: new members of the FGF family implicated in nervous system development. Proc Natl Acad Sci U S A 93:9850-7 (1996) PMID:8790420
